Possible Homo sapiens genes, matched automatically to the figure's text: HBEGF, GNRHR, MMP2, EGFR, GNAQ, GRB2, KRAS, CDC42, CAMK2A, LAP, LHB, FSHB

Caption: Gonadotropin-releasing hormone signalling pathway containing differentially abundant proteins in the hypothalamus of pre- and postpubertal brahman heifers. Pathway components representing differentially abundant proteins are in orange. Pathway was adapted from the KEGG database (http://www.genome.jp/kegg-bin/show_pathway?bta04912, accessed: 11/03/2018).
Paper: Proteomic Analysis of Hypothalamus and Pituitary Gland in Pre and Postpubertal Brahman Heifers. Loan To Nguyen, et al. Front Genet. 2022;13:935433. PMC9237413, F5
Pathway figure: Proteomic Analysis of Hypothalamus and Pituitary Gland in Pre and Postpubertal Brahman Heifers
